DET1#COP1
Homo sapiens, UbiBrowser, known E3 ligase substrates

E3 family: Other

Substrates (7):
- ACACA (acetyl-CoA carboxylase alpha): PMID 22199232
- ACACB (acetyl-CoA carboxylase beta): PMID 22199232
- CRTC2 (CREB regulated transcription coactivator 2): PMID 22199232
- FOXO1 (forkhead box O1): PMID 22199232
- JUN (Jun proto-oncogene, AP-1 transcription factor subunit): PMID 22199232
- MTA1 (metastasis associated 1): PMID 22199232
- TP53 (tumor protein p53): PMID 22199232
